RHEA:49000: aurachin C monooxygenase/isomerase

Enzyme classification: EC 1.14.13.222, aurachin C monooxygenase/isomerase
Equation: aurachin C + NADH + O2 + H(+) = 4-hydroxy-2-methyl-3-oxo-4-[(2E,6E)-farnesyl]-3,4-dihydroquinoline 1-oxide + NAD(+) + H2O
Left side:
- aurachin C: CHEBI:90888; formula C25H33NO2, charge 0; SMILES CC(C)=CCC/C(C)=C/CC/C(C)=C/Cc1c(C)n(O)c2ccccc2c1=O
- NADH [NADH(2−)]: CHEBI:57945; formula C21H27N7O14P2, charge -2; SMILES NC(=O)C1=CN([C@@H]2O[C@H](COP(=O)([O-])OP(=O)([O-])OC[C@H]3O[C@@H](n4cnc5c(N)ncnc54)[C@H](O)[C@@H]3O)[C@@H](O)[C@H]2O)C=CC1
- O2 [dioxygen]: CHEBI:15379; formula O2, charge 0; SMILES O=O
- H(+) [hydron]: CHEBI:15378; formula H, charge 1; SMILES [H+]
Right side:
- 4-hydroxy-2-methyl-3-oxo-4-[(2E,6E)-farnesyl]-3,4-dihydroquinoline 1-oxide [4-hydroxy-2-methyl-3-oxo-[(2E,6E)-farnesyl]-3,4-dihydroquinoline-1-oxide]: CHEBI:90785; formula C25H33NO3, charge 0; SMILES CC(C)=CCC/C(C)=C/CC/C(C)=C/CC1(O)C(=O)C(C)=[N+]([O-])c2ccccc21
- NAD(+) [NAD(1−)]: CHEBI:57540; formula C21H26N7O14P2, charge -1; SMILES NC(=O)c1ccc[n+]([C@@H]2O[C@H](COP(=O)([O-])OP(=O)([O-])OC[C@H]3O[C@@H](n4cnc5c(N)ncnc54)[C@H](O)[C@@H]3O)[C@@H](O)[C@H]2O)c1
- H2O [water]: CHEBI:15377; formula H2O, charge 0; SMILES O
Reaction SMILES (left to right): CC(C)=CCC/C(C)=C/CC/C(C)=C/CC1=C(C)N(O)C2=C(C=CC=C2)C1=O.NC(=O)C1=CN([C@@H]2O[C@H](COP(=O)([O-])OP(=O)([O-])OC[C@H]3O[C@@H](N4C=NC5=C4N=CN=C5N)[C@H](O)[C@@H]3O)[C@@H](O)[C@H]2O)C=CC1.O=O.[H+]>>CC(C)=CCC/C(C)=C/CC/C(C)=C/CC1(O)C(=O)C(C)=[N+]([O-])C2=C1C=CC=C2.NC(=O)C1=CC=C[N+]([C@@H]2O[C@H](COP(=O)([O-])OP(=O)([O-])OC[C@H]3O[C@@H](N4C=NC5=C4N=CN=C5N)[C@H](O)[C@@H]3O)[C@@H](O)[C@H]2O)=C1.[H]O[H]
Status: approved, chemically balanced.
Cross-references: MetaCyc RXN-17335; KEGG R11382
Comment: Multi-step reaction: RHEA:49012, RHEA:49016 and RHEA:49020.

Enzymes curated in Swiss-Prot (1 proteins, 1 organisms):
- Allostigmatella aurantiaca (Stigmatella aurantiaca): auaG, Aurachin C monooxygenase/isomerase (H1ZZA4; physiological direction left-to-right; experimental; PMID:22907798)

Literature: PMID:22907798
